phosphonoacetaldehyde hydrolase
EC 3.11.1.1
Class: Hydrolases > Acting on carbon-phosphorus bonds > Acting on carbon-phosphorus bonds (only sub-subclass identified to date)
Systematic name: 2-oxoethylphosphonate phosphonohydrolase
Also called: phosphonatase; 2-phosphonoacetylaldehyde phosphonohydrolase

Reaction
- phosphonoacetaldehyde + H2O = acetaldehyde + phosphate

Reactions in KEGG
- Phosphonoacetaldehyde + H2O <=> Acetaldehyde + Orthophosphate (R00747)

Substrates
- phosphonoacetaldehyde; H2O

Products
- acetaldehyde; phosphate

Pathways
- Phosphonate and phosphinate metabolism (map00440)
- Metabolic pathways (map01100)
- Microbial metabolism in diverse environments (map01120)

Comment
- This enzyme destabilizes the C-P bond, by forming an imine between one of its lysine residues and the carbonyl group of the substrate, thus allowing this, normally stable, bond to be broken. The mechanism is similar to that used by EC 4.1.2.13, fructose-bisphosphate aldolase, to break a C-C bond. Belongs to the haloacetate dehalogenase family.

Orthologs
- phosphonoacetaldehyde hydrolase (phnX, K05306)

History
- EC 3.11.1.1 created 1972, modified 1976, modified 2001

References
- La Nauze JM and Rosenberg H. The identification of 2-phosphonoacetaldehyde as an intermediate in the degradation of 2-aminoethylphosphonate by Bacillus cereus. Biochim Biophys Acta 165:438-47 (1968) PMID:4982500
- La Nauze JM et al. The enzymic cleavage of the carbon-phosphorus bond: purification and properties of phosphonatase. Biochim Biophys Acta 212:332-50 (1970) PMID:4989158
- La Nauze JM et al. Aldolase-like imine formation in the mechanism of action of phosphonoacetaldehyde hydrolase. Biochem J 165:409-11 (1977) PMID:200222
- Olsen DB et al. Investigation of the Bacillus cereus phosphonoacetaldehyde hydrolase. Evidence for a Schiff base mechanism and sequence analysis of an active-site peptide containing the catalytic lysine residue. Biochemistry 27:2229-34 (1988) PMID:3132206
- Baker AS et al. Insights into the mechanism of catalysis by the P-C bond-cleaving enzyme phosphonoacetaldehyde hydrolase derived from gene sequence analysis and mutagenesis. Biochemistry 37:9305-15 (1998) PMID:9649311
